Causal activity model. Organism: Saccharomyces cerevisiae S288C.

Other statements:
- CPX-1178 (located in cell cortex) [PMID 29976118]

Gene products: CPX-1178

Model: dynein at cell cortex